Hba-a2 (MGI:MGI:96016)
Organism: Mus musculus
Type: Gene Ontology causal activity model

Annotated activities:
- Hba-a2 acts causally upstream of or within erythrocyte development (results in development of erythrocyte) [PMID 7550311]
- Hba-a2 acts causally upstream of or within in utero embryonic development [PMID 7550311]
- Hba-a2 acts causally upstream of or within response to bacterium [PMID 23012479]